One subsystem of iND750, a genome-scale metabolic model of Saccharomyces cerevisiae S288C: 63 reactions and 21 genes.

1. Fatty-acyl-ACP hydrolase, EC 3.1.2.21
   Dodecanoyl-ACP (n-C12:0ACP) + H2O ⇌ Acyl carrier protein + Dodecanoate (n-C12:0) + H+  (cytosol)
   Genes: FAS1 and FAS2

2. Fatty-acyl-ACP hydrolase, EC 3.1.2.14
   H2O + Myristoyl-ACP (n-C14:0ACP) ⇌ Acyl carrier protein + H+ + Tetradecanoate (n-C14:0)  (cytosol)
   Genes: FAS1 and FAS2

3. Fatty-acyl-ACP hydrolase, EC 3.1.2.14
   H2O + Cis-tetradec-7-enoyl-[acyl-carrier protein] (n-C14:1) ⇌ Acyl carrier protein + H+ + Tetradecenoate (n-C14:1)  (cytosol)
   Genes: FAS1 and FAS2

4. Fatty-acyl-ACP hydrolase, EC 3.1.2.14
   H2O + Palmitoyl-ACP (n-C16:0ACP) ⇌ Acyl carrier protein + H+ + Hexadecanoate (n-C16:0)  (cytosol)
   Genes: FAS1 and FAS2

5. Fatty-acyl-ACP hydrolase, EC 3.1.2.14
   H2O + Cis-hexadec-9-enoyl-[acyl-carrier protein] (n-C16:1) ⇌ Acyl carrier protein + H+ + Hexadecenoate (n-C16:1)  (cytosol)
   Genes: FAS1 and FAS2

6. Fatty acyl ACP hydrolase, EC 3.1.2.14
   H2O + Octadecanoyl-ACP (n-C18:0ACP) ⇌ Acyl carrier protein + H+ + Octadecanoate (n-C18:0)  (cytosol)
   Genes: FAS1 and FAS2

7. Fatty acyl ACP hydrolase, EC 3.1.2.14
   H2O + Cis-octadec-11-enoyl-[acyl-carrier protein] (n-C18:1) ⇌ Acyl carrier protein + H+ + Octadecenoate (n-C18:1)  (cytosol)
   Genes: FAS1 and FAS2

8. Fatty acyl ACP hydrolase
   H2O + Octadecynoyl ACP n C182ACP ⇌ Acyl carrier protein + H+ + Octadecadienoate n C182  (cytosol)
   Genes: FAS1 and FAS2

9. Acetyl-CoA ACP transacylase, EC 2.3.1.180, 2.3.1.85, 2.3.1.86, 2.3.1.179, 2.3.1.-, 2.3.1.38, 2.3.1.41
   Acyl carrier protein + Acetyl-CoA ⇌ Acetyl-ACP + CoA  (cytosol)
   Genes: FAS1 and FAS2

10. Malonyl-CoA-ACP transacylase, EC 2.3.1.85, 2.3.1.86, 2.3.1.0, 2.3.1.39, 2.3.1.-
   Acyl carrier protein + Malonyl CoA ⇌ CoA + Malonyl-[acyl-carrier protein]  (cytosol)
   Genes: FAS1 and FAS2

11. Fatty acid  CoA ligase  octadecynoate
   ATP + CoA + Octadecadienoate n C182 ⇌ AMP + Octadecynoyl CoA n C182CoA + Diphosphate  (cytosol)
   Genes: FAA4 or FAA3 or FAA1

12. Fatty acid  CoA ligase  octadecenoate
   ATP + CoA + Octadecenoate (n-C18:1) ⇌ AMP + Octadecenoyl-CoA (n-C18:1CoA) + Diphosphate  (cytosol)
   Genes: FAA1 or FAA4 or FAA3

13. Oleoyl CoA desaturase  n C181CoA   n C182CoA
   H+ + NADPH + O2 + Octadecenoyl-CoA (n-C18:1CoA) → 2 H2O + NADP+ + Octadecynoyl CoA n C182CoA  (cytosol)

14. Fatty acid  CoA ligase  octadecanoate, EC 6.2.1.3
   ATP + CoA + Octadecanoate (n-C18:0) ⇌ AMP + Diphosphate + Stearoyl-CoA (n-C18:0CoA)  (cytosol)
   Genes: FAA1 or FAA4 or FAA3

15. Stearoyl CoA desaturase  n C180CoA   n C181CoA, EC 1.14.19.1
   H+ + NADPH + O2 + Stearoyl-CoA (n-C18:0CoA) → 2 H2O + NADP+ + Octadecenoyl-CoA (n-C18:1CoA)  (cytosol)
   Genes: OLE1

16. Fatty acid synthase  n C240   lumped reaction
   9 H+ + 3 Malonyl CoA + 6 NADPH + Octadecanoate (n-C18:0) → 3 CO2 + 3 CoA + 3 H2O + 6 NADP+ + Tetracosanoate n C240  (cytosol)
   Genes: ELO2

17. Fatty acid synthase  n C260
   3 H+ + Malonyl CoA + 2 NADPH + Tetracosanoate n C240 → CO2 + CoA + H2O + Hexacosanoate n C260 + 2 NADP+  (cytosol)
   Genes: ELO3

18. Fatty acid  CoA ligase  hexadecenoate
   ATP + CoA + Hexadecenoate (n-C16:1) ⇌ AMP + Hexadecenoyl-CoA (n-C16:1CoA) + Diphosphate  (cytosol)
   Genes: FAA1 or FAA4 or FAA3

19. Fatty acid  CoA ligase  hexadecanoate, EC 6.2.1.3
   ATP + CoA + Hexadecanoate (n-C16:0) ⇌ AMP + Palmitoyl-CoA (n-C16:0CoA) + Diphosphate  (cytosol)
   Genes: FAA1 or FAA4 or FAA3

20. Palmitoyl CoA desaturase  n C160CoA   n C161CoA, EC 1.14.19.1
   H+ + NADPH + O2 + Palmitoyl-CoA (n-C16:0CoA) → 2 H2O + Hexadecenoyl-CoA (n-C16:1CoA) + NADP+  (cytosol)
   Genes: OLE1

21. Fatty acyl CoA synthase  n C180CoA, EC 2.3.1.86
   3 H+ + Malonyl CoA + 2 NADPH + Palmitoyl-CoA (n-C16:0CoA) → CO2 + CoA + H2O + 2 NADP+ + Stearoyl-CoA (n-C18:0CoA)  (cytosol)
   Genes: ACB1 and ACC1 and (FAS1 and FAS2)

22. Fatty acid synthase  n C180, EC 2.3.1.85
   3 H+ + Hexadecanoate (n-C16:0) + Malonyl CoA + 2 NADPH → CO2 + CoA + H2O + 2 NADP+ + Octadecanoate (n-C18:0)  (cytosol)
   Genes: ACB1 and ACC1 and (FAS1 and FAS2)

23. Fatty acid  CoA ligase  tetradecenoate, EC 6.2.1.3
   ATP + CoA + Tetradecenoate (n-C14:1) ⇌ AMP + Diphosphate + Tetradecenoyl-CoA (n-C14:1CoA)  (cytosol)
   Genes: FAA1 or FAA4 or FAA3

24. Fatty acid  CoA ligase  tetradecanoate
   ATP + CoA + Tetradecanoate (n-C14:0) ⇌ AMP + Diphosphate + Tetradecanoyl-CoA (n-C14:0CoA)  (cytosol)
   Genes: FAA1 or FAA4 or FAA3

25. Myristicoyl CoA desaturase  n C140CoA   n C141CoA, EC 1.14.19.1
   H+ + NADPH + O2 + Tetradecanoyl-CoA (n-C14:0CoA) → 2 H2O + NADP+ + Tetradecenoyl-CoA (n-C14:1CoA)  (cytosol)

26. Fatty acyl CoA synthase  n C160CoA, EC 2.3.1.86
   3 H+ + Malonyl CoA + 2 NADPH + Tetradecanoyl-CoA (n-C14:0CoA) → CO2 + CoA + H2O + 2 NADP+ + Palmitoyl-CoA (n-C16:0CoA)  (cytosol)
   Genes: ACB1 and (FAS1 and FAS2) and ACC1

27. Fatty acid synthase  n C160, EC 2.3.1.85
   3 H+ + Malonyl CoA + 2 NADPH + Tetradecanoate (n-C14:0) → CO2 + CoA + H2O + Hexadecanoate (n-C16:0) + 2 NADP+  (cytosol)
   Genes: ACB1 and (FAS1 and FAS2) and ACC1

28. Fatty acid synthase  n C140, EC 2.3.1.85
   Dodecanoate (n-C12:0) + 3 H+ + Malonyl CoA + 2 NADPH → CO2 + CoA + H2O + 2 NADP+ + Tetradecanoate (n-C14:0)  (cytosol)
   Genes: ACB1 and (FAS1 and FAS2) and ACC1

29. Acetyl-CoA C-acetyltransferase, EC 2.3.1.9
   2 Acetyl-CoA → Acetoacetyl-CoA + CoA  (cytosol)
   Genes: ERG10

30. Acetyl CoA C acetyltransferase  mitochondrial, EC 2.3.1.9
   2 Acetyl-CoA → Acetoacetyl-CoA + CoA  (mitochondria)
   Genes: ERG10

31. Acetyl-CoA carboxylase, EC 6.4.1.2
   Acetyl-CoA + ATP + Bicarbonate ⇌ ADP + H+ + Malonyl CoA + Phosphate  (cytosol)
   Genes: ACC1

32. Fatty acid synthase  n C100, EC 2.3.1.85
   3 H+ + Malonyl CoA + 2 NADPH + Octanoate (n-C8:0) → CO2 + CoA + Decanoate (n-C10:0) + H2O + 2 NADP+  (cytosol)
   Genes: ACB1 and ACC1 and (FAS1 and FAS2)

33. Fatty acid synthase  n C120, EC 2.3.1.85
   Decanoate (n-C10:0) + 3 H+ + Malonyl CoA + 2 NADPH → CO2 + CoA + Dodecanoate (n-C12:0) + H2O + 2 NADP+  (cytosol)
   Genes: ACB1 and ACC1 and (FAS1 and FAS2)

34. Fatty acyl CoA synthase  n C100CoA, EC 2.3.1.86
   3 H+ + Malonyl CoA + 2 NADPH + Octanoyl-CoA (n-C8:0CoA) → CO2 + CoA + Decanoyl-CoA (n-C10:0CoA) + H2O + 2 NADP+  (cytosol)
   Genes: ACB1 and (FAS1 and FAS2) and ACC1

35. Fatty acyl CoA synthase  n C120CoA, EC 2.3.1.86
   Decanoyl-CoA (n-C10:0CoA) + 3 H+ + Malonyl CoA + 2 NADPH → CO2 + CoA + Dodecanoyl-CoA (n-C12:0CoA) + H2O + 2 NADP+  (cytosol)
   Genes: ACB1 and ACC1 and (FAS1 and FAS2)

36. Fatty acyl CoA synthase  n C140CoA, EC 2.3.1.86
   Dodecanoyl-CoA (n-C12:0CoA) + 3 H+ + Malonyl CoA + 2 NADPH → CO2 + CoA + H2O + 2 NADP+ + Tetradecanoyl-CoA (n-C14:0CoA)  (cytosol)
   Genes: ACB1 and ACC1 and (FAS1 and FAS2)

37. Fatty acyl CoA synthase  n C80CoA   lumped reaction, EC 2.3.1.86
   Acetyl-CoA + 9 H+ + 3 Malonyl CoA + 6 NADPH → 3 CO2 + 3 CoA + 3 H2O + 6 NADP+ + Octanoyl-CoA (n-C8:0CoA)  (cytosol)
   Genes: ACB1 and (FAS1 and FAS2) and ACC1

38. Fatty acid synthase  n C80   lumped reaction, EC 2.3.1.85
   Acetyl-CoA + 8 H+ + 3 Malonyl CoA + 6 NADPH → 3 CO2 + 4 CoA + 2 H2O + 6 NADP+ + Octanoate (n-C8:0)  (cytosol)
   Genes: ACB1 and ACC1 and (FAS1 and FAS2)

39. Fatty acid  CoA ligase  decanoate   peroxisomal, EC 6.2.1.3
   ATP + CoA + Decanoate (n-C10:0) ⇌ AMP + Decanoyl-CoA (n-C10:0CoA) + Diphosphate  (peroxisome/glyoxysome)
   Genes: FAA2

40. Fatty acid  CoA ligase  dodecanoate   peroxisomal, EC 6.2.1.3
   ATP + CoA + Dodecanoate (n-C12:0) ⇌ AMP + Dodecanoyl-CoA (n-C12:0CoA) + Diphosphate  (peroxisome/glyoxysome)
   Genes: FAA2

41. Fatty acid  CoA ligase  tetradecanoate   peroxisomal
   ATP + CoA + Tetradecanoate (n-C14:0) ⇌ AMP + Diphosphate + Tetradecanoyl-CoA (n-C14:0CoA)  (peroxisome/glyoxysome)
   Genes: FAA2

42. Fatty acid  CoA ligase  tetradecenoate   peroxisomal, EC 6.2.1.3
   ATP + CoA + Tetradecenoate (n-C14:1) ⇌ AMP + Diphosphate + Tetradecenoyl-CoA (n-C14:1CoA)  (peroxisome/glyoxysome)
   Genes: FAA2

43. Fatty acid  CoA ligase  hexadecanoate   peroxisomal, EC 6.2.1.3
   ATP + CoA + Hexadecanoate (n-C16:0) ⇌ AMP + Palmitoyl-CoA (n-C16:0CoA) + Diphosphate  (peroxisome/glyoxysome)
   Genes: FAA2

44. Fatty acid  CoA ligase  hexadecenoate   peroxisomal
   ATP + CoA + Hexadecenoate (n-C16:1) ⇌ AMP + Hexadecenoyl-CoA (n-C16:1CoA) + Diphosphate  (peroxisome/glyoxysome)
   Genes: FAA2

45. Fatty acid  CoA ligase  n C240   peroxisomal
   ATP + CoA + Tetracosanoate n C240 ⇌ AMP + Diphosphate + Tetracosanoyl CoA n C240CoA  (peroxisome/glyoxysome)
   Genes: FAT1

46. Fatty acid  CoA ligase  n C260   peroxisomal
   ATP + CoA + Hexacosanoate n C260 ⇌ AMP + Hexacosanoyl CoA n C260CoA + Diphosphate  (peroxisome/glyoxysome)
   Genes: FAT1

47. Fatty acid  CoA ligase  octanoate   peroxisomal, EC 6.2.1.3
   ATP + CoA + Octanoate (n-C8:0) ⇌ AMP + Octanoyl-CoA (n-C8:0CoA) + Diphosphate  (peroxisome/glyoxysome)
   Genes: FAA2

48. HACDp, EC 1.1.1.35, 1.1.1.211
   (S)-3-Hydroxyacyl-CoA + NAD+ ⇌ 3-Oxoacyl-CoA + H+ + NADH  (peroxisome/glyoxysome)
   Genes: FOX2

49. KATp, EC 2.3.1.16
   3-Oxoacyl-CoA + CoA → Acetyl-CoA + Acyl-CoA  (peroxisome/glyoxysome)
   Genes: POT1

50. NAD diphosphatase  peroxisomal, EC 3.6.1.22, 3.6.1.9
   H2O + NAD+ → AMP + 2 H+ + NMN  (peroxisome/glyoxysome)
   Genes: NPY1

51. Nicotinamide-nucleotide adenylyltransferase, EC 2.7.7.18, 2.7.7.1
   ATP + H+ + NMN → NAD+ + Diphosphate  (cytosol)
   Genes: NMA2

52. Acetyl CoA ACP transacylase, EC 2.3.1.180, 2.3.1.85, 2.3.1.86, 2.3.1.179, 2.3.1.-, 2.3.1.38, 2.3.1.41
   Acyl carrier protein + Acetyl-CoA ⇌ Acetyl-ACP + CoA  (mitochondria)
   Genes: CEM1

53. Fatty acyl ACP synthase  n C80ACP   mitochondrial  lumped reaction
   Acetyl-ACP + 9 H+ + 3 Malonyl-[acyl-carrier protein] + 6 NADPH → 3 Acyl carrier protein + 3 CO2 + 3 H2O + 6 NADP+ + Octanoyl-ACP (n-C8:0ACP)  (mitochondria)
   Genes: ACP1 and CEM1 and OAR1 and MCT1

54. Malonyl CoA ACP transacylase  mitochondrial, EC 2.3.1.85, 2.3.1.86, 2.3.1.0, 2.3.1.39, 2.3.1.-
   Acyl carrier protein + Malonyl CoA ⇌ CoA + Malonyl-[acyl-carrier protein]  (mitochondria)
   Genes: MCT1

55. Fatty acyl ACP synthase  n C100ACP   mitochondrial
   3 H+ + Malonyl-[acyl-carrier protein] + 2 NADPH + Octanoyl-ACP (n-C8:0ACP) → Acyl carrier protein + CO2 + Decanoyl-ACP (n-C10:0ACP) + H2O + 2 NADP+  (mitochondria)
   Genes: ACP1 and CEM1 and OAR1 and MCT1

56. Fatty acyl ACP synthase  n C120ACP   mitochondrial
   Decanoyl-ACP (n-C10:0ACP) + 3 H+ + Malonyl-[acyl-carrier protein] + 2 NADPH → Acyl carrier protein + CO2 + Dodecanoyl-ACP (n-C12:0ACP) + H2O + 2 NADP+  (mitochondria)
   Genes: ACP1 and CEM1 and OAR1 and MCT1

57. Fatty acyl ACP synthase  n C140ACP   mitochondrial
   Dodecanoyl-ACP (n-C12:0ACP) + 3 H+ + Malonyl-[acyl-carrier protein] + 2 NADPH → Acyl carrier protein + CO2 + H2O + Myristoyl-ACP (n-C14:0ACP) + 2 NADP+  (mitochondria)
   Genes: ACP1 and CEM1 and OAR1 and MCT1

58. Fatty acyl ACP synthase  n C160ACP   mitochondrial
   3 H+ + Malonyl-[acyl-carrier protein] + Myristoyl-ACP (n-C14:0ACP) + 2 NADPH → Acyl carrier protein + CO2 + H2O + 2 NADP+ + Palmitoyl-ACP (n-C16:0ACP)  (mitochondria)
   Genes: ACP1 and OAR1 and CEM1 and MCT1

59. Fatty acyl ACP synthase  n C180ACP   mitochondrial
   3 H+ + Malonyl-[acyl-carrier protein] + 2 NADPH + Palmitoyl-ACP (n-C16:0ACP) → Acyl carrier protein + CO2 + H2O + 2 NADP+ + Octadecanoyl-ACP (n-C18:0ACP)  (mitochondria)
   Genes: ACP1 and CEM1 and OAR1 and MCT1

60. Fatty acyl ACP synthase  n C181ACP   mitochondrial
   4 H+ + Malonyl-[acyl-carrier protein] + 3 NADPH + O2 + Palmitoyl-ACP (n-C16:0ACP) → Acyl carrier protein + CO2 + 3 H2O + 3 NADP+ + Cis-octadec-11-enoyl-[acyl-carrier protein] (n-C18:1)  (mitochondria)
   Genes: ACP1 and OAR1 and CEM1 and MCT1

61. Fatty acyl ACP synthase  n C182ACP   mitochondrial
   5 H+ + Malonyl-[acyl-carrier protein] + 4 NADPH + 2 O2 + Palmitoyl-ACP (n-C16:0ACP) → Acyl carrier protein + CO2 + 5 H2O + 4 NADP+ + Octadecynoyl ACP n C182ACP  (mitochondria)
   Genes: ACP1 and OAR1 and CEM1 and MCT1

62. Fatty acyl ACP synthase  n C161ACP   mitochondrial
   4 H+ + Malonyl-[acyl-carrier protein] + Myristoyl-ACP (n-C14:0ACP) + 3 NADPH + O2 → Acyl carrier protein + CO2 + 3 H2O + Cis-hexadec-9-enoyl-[acyl-carrier protein] (n-C16:1) + 3 NADP+  (mitochondria)
   Genes: ACP1 and OAR1 and CEM1 and MCT1

63. Fatty acyl ACP synthase  n C141ACP   mitochondrial
   Dodecanoyl-ACP (n-C12:0ACP) + 4 H+ + Malonyl-[acyl-carrier protein] + 3 NADPH + O2 → Acyl carrier protein + CO2 + 3 H2O + 3 NADP+ + Cis-tetradec-7-enoyl-[acyl-carrier protein] (n-C14:1)  (mitochondria)
   Genes: ACP1 and CEM1 and OAR1 and MCT1

Subsystem: Fatty Acid  Biosynthesis